Tryptophan metabolism in Homo sapiens
Subsystem of Chang2010_Reduced_Kidney_FBA (BioModels MODEL1011080004), a genome-scale metabolic model of Homo sapiens. It holds 1 reaction and 1 gene.

1. L-Tryptophandecarboxy-lyase, EC 4.1.1.28
   H+ + L-Tryptophan => CO2 + Tryptamine  (cytoplasm)
   Genes: DDC